Pathway: polypeptide chain elongation
Organism: Yersinia pseudotuberculosis serotype IB (strain PB1/+)

Class: Protein biosynthesis

Member: Elongation factor P, gene efp (YPTS_0434), UniProt B2K1Y7
  Location: Cytoplasm
  Function: Involved in peptide bond synthesis. Alleviates ribosome stalling that occurs when 3 or more consecutive Pro residues or the sequence PPG is present in a protein, possibly by augmenting the peptidyl transferase activity of the ribosome. Modification of Lys-34 is required for alleviation.
  Evidence for the pathway: by sequence model
Member: Elongation factor protein EfpL, gene efpL (YPTS_1408), UniProt B2K9G9
  Location: Cytoplasm
  Function: Involved in peptide bond synthesis. Alleviates ribosome stalling at di-proline-containing sequences; in rare cases stalled nascent peptides lacking di-Pro can also be rescued.
  Evidence for the pathway: by sequence model
